Type: chemical
Organism: Homo sapiens

Targets:
[this chemical] up-regulates the quantity of SLC44A2 (indirect). PMID 21367571
[this chemical] up-regulates the activity of GLRA1 by chemical activation. PMID 8700149
[this chemical] up-regulates the activity of GLRA2 by chemical activation. PMID 8700149
[this chemical] up-regulates the activity of GlyR (protein family) by chemical activation. PMID 8700149

Regulator: ethanol
Identifier: CHEBI:16236